The Wnt/Beta-catenin and other signaling pathways
Regulatory Mechanisms of the Wnt/β-Catenin Pathway in Diabetic Cutaneous Ulcers. Han Zhang, et al. Front Pharmacol. 2018;9:1114. PMC6199358, F2

The Wnt/β-catenin signaling pathway and DCU regulatory mechanisms (left) interactions between the Wnt/β-catenin signaling pathway and the Notch signaling pathway, which regulate HF together. (Middle) Wnt/β-catenin signaling pathway and Hippo signaling interaction diagram. Regulate SSC. (Right) Interaction plots of Wnt/β-catenin signaling pathway and TGF-β signaling pathway. It is related to the production of fibroblasts. Wnt/β-catenin participates in the proliferation of fibroblasts, epidermal stem cells, and hair follicle stem cells and promotes DCU healing.

Text mining of the figure suggests these Homo sapiens genes: CTNNB1, GSK3B, APC, LEF1, SMAD3
Text mining of the figure suggests these Mus musculus genes: Ctnnb1, Gsk3b, Apc, hf, Lef1, Smad3
